MNXR103581: Arylesterase

Reaction: L-homocysteine (MNXM123) + H(+) (MNXM1) = L-homocysteine thiolactone (MNXM738607) + H2O (WATER)
Mass and charge balanced.
EC numbers: 3.13.1; 3.4.22.40 (bleomycin hydrolase)

The same reaction in each source database:
- BiGG RE1933C (Arylesterase): H+ + L-Homocysteine = H2O H2O + Homocysteine thiolactone
- MetaCyc RXN-21218: L-homocysteine thiolactone + H2O <=> L-homocysteine + H+
- Rhea 83867: L-homocysteine thiolactone + H2O = L-homocysteine + H(+)
- SABIO-RK 12769: H2O + L-Homocysteine thiolactone = L-Homocysteine
- VMH RE1933C: Water + homocysteine thiolactone => h + L-homocysteine
